MNXR196538: reaction in the MetaNetX namespace

Reaction: 4-oxahomoadamantan-5-one + FMN + H2O = adamantanone + FMNH2 + 2 H(+) + O2
Mass and charge balanced.
Compounds:
- 4-oxahomoadamantan-5-one (MNXM10232; chebi:20462), C10H14O2, charge 0, SMILES O=C1OC2CC3CC(C2)CC1C3
- FMN (MNXM1364147; chebi:17621), C17H21N4O9P, charge 0, SMILES CC1=C(C)C=C2C(=C1)N=C1C(=O)NC(=O)N=C1N2C[C@H](O)[C@H](O)[C@H](O)COP(=O)(O)O
- H2O (WATER; mnx:WATER), H2O, charge 0, SMILES [H]O[H]
- adamantanone (MNXM10588; chebi:40611), C10H14O, charge 0, SMILES O=C1C2CC3CC(C2)CC1C3
- FMNH2 (MNXM1107623; chebi:57618), C17H21N4O9P, charge -2, SMILES CC1=C(C)C=C2C(=C1)NC1=C(NC(=O)NC1=O)N2C[C@H](O)[C@H](O)[C@H](O)COP(=O)([O-])[O-]
- H(+) (MNXM1; mnx:PROTON), H, charge 1, SMILES [H+]
- O2 (MNXM735438; chebi:15379), O2, charge 0, SMILES O=O

The same reaction in each source database:
- ModelSEED rxn44711: O2 + FMNH2 + 2-adamantanone = H2O + FMN + 4-oxahomoadamantan-5-one
